EC 3.5.4.28: S-adenosylhomocysteine deaminase

Class: Hydrolases (EC 3.-.-.-) > Acting on carbon-nitrogen bonds, other than peptide bonds (EC 3.5.-.-) > In cyclic amidines (EC 3.5.4.-)
Reaction catalysed:
- S-adenosyl-L-homocysteine + H2O + H(+) = S-inosyl-L-homocysteine + NH4(+)
Rhea reactions: S-adenosyl-L-homocysteine + H2O + H(+) = S-inosyl-L-homocysteine + NH4(+) (RHEA:20716)
Cofactors recorded on its proteins: Zn(2+) (77)
Pathways recorded on its proteins:
- Amino-acid biosynthesis; S-adenosyl-L-methionine biosynthesis (18)

Swiss-Prot proteins (77 in 75 organisms):
- Acetivibrio thermocellus (strain ATCC 27405 / DSM 1237 / JCM 9322 / NBRC 103400 / NCIMB 10682 / NRRL B-4536 / VPI 7372) (Clostridium thermocellum): mtaD (A3DEQ2)
- Aquifex aeolicus (strain VF5): mtaD (O66851)
- Archaeoglobus fulgidus (strain ATCC 49558 / DSM 4304 / JCM 9628 / NBRC 100126 / VC-16): mtaD1 (O29701), mtaD2 (O29265)
- Bacillus anthracis: mtaD (Q81S14)
- Bacillus anthracis (strain A0248): mtaD (C3P768)
- Bacillus anthracis (strain CDC 684 / NRRL 3495): mtaD (C3L6N3)
- Bacillus cereus (strain 03BB102): mtaD (C1EPN0)
- Bacillus cereus (strain AH187): mtaD (B7HMN9)
- Bacillus cereus (strain AH820): mtaD (B7JJI0)
- Bacillus cereus (strain ATCC 10987 / NRS 248): mtaD (O31352)
- Bacillus cereus (strain ATCC 14579 / DSM 31 / CCUG 7414 / JCM 2152 / NBRC 15305 / NCIMB 9373 / NCTC 2599 / NRRL B-3711): mtaD (Q81F14)
- Bacillus cereus (strain B4264): mtaD (B7HIQ2)
- Bacillus cereus (strain G9842): mtaD (B7IS56)
- Bacillus cereus (strain ZK / E33L): mtaD (Q63CU1)
- Bacillus cytotoxicus (strain DSM 22905 / CIP 110041 / 391-98 / NVH 391-98): mtaD (A7GNR9)
- Bacillus thuringiensis (strain Al Hakam): mtaD (A0RCM7)
- Bacillus thuringiensis subsp. konkukian (strain 97-27): mtaD (Q6HK87)
- Caldanaerobacter subterraneus subsp. tengcongensis (strain DSM 15242 / JCM 11007 / NBRC 100824 / MB4) (Thermoanaerobacter tengcongensis): mtaD (Q8R9L4)
- Caldicellulosiruptor saccharolyticus (strain ATCC 43494 / DSM 8903 / Tp8T 6331): mtaD (A4XJI3)
- Carboxydothermus hydrogenoformans (strain ATCC BAA-161 / DSM 6008 / Z-2901): mtaD (Q3AC64)
- Clostridium tetani (strain Massachusetts / E88): mtaD (Q891Y7)
- Desulfitobacterium hafniense (strain DSM 10664 / DCB-2): mtaD (B8FRL9)
- Desulfitobacterium hafniense (strain Y51): mtaD (Q24UA2)
- Desulforamulus reducens (strain ATCC BAA-1160 / DSM 100696 / MI-1) (Desulfotomaculum reducens): mtaD (A4J675)
- Desulforudis audaxviator (strain MP104C): mtaD (B1I2P4)
- Desulfovibrio desulfuricans (strain ATCC 27774 / DSM 6949 / MB): mtaD (B8J2Q8)
- Dictyoglomus thermophilum (strain ATCC 35947 / DSM 3960 / H-6-12): mtaD (B5YDN9)
- Dictyoglomus turgidum (strain DSM 6724 / Z-1310): mtaD (B8E183)
- Halalkalibacterium halodurans (strain ATCC BAA-125 / DSM 18197 / FERM 7344 / JCM 9153 / C-125) (Bacillus halodurans): mtaD (Q9KC82)
- Haloarcula marismortui (strain ATCC 43049 / DSM 3752 / JCM 8966 / VKM B-1809) (Halobacterium marismortui): mtaD (Q5UYR3)
- Halobacterium salinarum (strain ATCC 700922 / JCM 11081 / NRC-1) (Halobacterium halobium): mtaD (Q9HN51)
- Haloquadratum walsbyi (strain DSM 16790 / HBSQ001): mtaD (Q18EV7)
- Halothermothrix orenii (strain H 168 / OCM 544 / DSM 9562): mtaD (B8CX03)
- Lawsonia intracellularis (strain PHE/MN1-00): mtaD (Q1MR44)
- Methanobrevibacter smithii (strain ATCC 35061 / DSM 861 / OCM 144 / PS): dadD (A5UMN6)
- Methanocaldococcus jannaschii (strain ATCC 43067 / DSM 2661 / JAL-1 / JCM 10045 / NBRC 100440) (Methanococcus jannaschii): dadD (Q58936)
- Methanococcoides burtonii (strain DSM 6242 / NBRC 107633 / OCM 468 / ACE-M): dadD (Q12WS1)
- Methanococcus aeolicus (strain ATCC BAA-1280 / DSM 17508 / OCM 812 / Nankai-3): dadD (A6UUG9)
- Methanococcus maripaludis (strain C5 / ATCC BAA-1333): dadD (A4FW32)
- Methanococcus maripaludis (strain C6 / ATCC BAA-1332): dadD (A9A9H3)
- Methanococcus maripaludis (strain C7 / ATCC BAA-1331): dadD (A6VH76)
- Methanococcus maripaludis (strain DSM 14266 / JCM 13030 / NBRC 101832 / S2 / LL): dadD (Q6LX61)
- Methanococcus vannielii (strain ATCC 35089 / DSM 1224 / JCM 13029 / OCM 148 / SB): dadD (A6UQD4)
- Methanopyrus kandleri (strain AV19 / DSM 6324 / JCM 9639 / NBRC 100938): dadD (Q8TYD4)
- Methanoregula boonei (strain DSM 21154 / JCM 14090 / 6A8): dadD (A7I6C5)
- Methanosarcina acetivorans (strain ATCC 35395 / DSM 2834 / JCM 12185 / C2A): dadD (Q8TRA4)
- Methanosarcina barkeri (strain Fusaro / DSM 804): dadD (Q466Q9)
- Methanosarcina mazei (strain ATCC BAA-159 / DSM 3647 / Goe1 / Go1 / JCM 11833 / OCM 88) (Methanosarcina frisia): dadD (Q8PUQ3)
- Methanosphaera stadtmanae (strain ATCC 43021 / DSM 3091 / JCM 11832 / MCB-3): dadD (Q2NHL6)
- Methanospirillum hungatei JF-1 (strain ATCC 27890 / DSM 864 / NBRC 100397 / JF-1): dadD (Q2FRU6)
- Methanothermobacter thermautotrophicus (strain ATCC 29096 / DSM 1053 / JCM 10044 / NBRC 100330 / Delta H) (Methanobacterium thermoautotrophicum): dadD (O27549)
- Methanothrix thermoacetophila (strain DSM 6194 / JCM 14653 / NBRC 101360 / PT) (Methanosaeta thermophila): dadD (A0B7V2)
- Moorella thermoacetica (strain ATCC 39073 / JCM 9320): mtaD (Q2RJW1)
- Natronomonas pharaonis (strain ATCC 35678 / DSM 2160 / CIP 103997 / JCM 8858 / NBRC 14720 / NCIMB 2260 / Gabara) (Halobacterium pharaonis): mtaD (Q3ITF7)
- Nitratidesulfovibrio vulgaris (strain ATCC 29579 / DSM 644 / CCUG 34227 / NCIMB 8303 / VKM B-1760 / Hildenborough) (Desulfovibrio vulgaris): mtaD (Q72B14)
- Nitratidesulfovibrio vulgaris (strain DP4) (Desulfovibrio vulgaris): mtaD (A1VD37)
- Nitratidesulfovibrio vulgaris (strain DSM 19637 / Miyazaki F) (Desulfovibrio vulgaris): mtaD (B8DKS6)
- Pelotomaculum thermopropionicum (strain DSM 13744 / JCM 10971 / SI): mtaD (A5D1G6)
- Pyrococcus abyssi (strain GE5 / Orsay): mtaD (Q9V0Y5)
- Pyrococcus furiosus (strain ATCC 43587 / DSM 3638 / JCM 8422 / Vc1): mtaD (Q8U0P7)
- Pyrococcus horikoshii (strain ATCC 700860 / DSM 12428 / JCM 9974 / NBRC 100139 / OT-3): mtaD (O59184)
- Saccharophagus degradans (strain 2-40 / ATCC 43961 / DSM 17024): mtaD (Q21IS0)
- Shouchella clausii (strain KSM-K16) (Alkalihalobacillus clausii): mtaD (Q5WGA8)
- Symbiobacterium thermophilum (strain DSM 24528 / JCM 14929 / IAM 14863 / T): mtaD (Q67NQ5)
- Syntrophobacter fumaroxidans (strain DSM 10017 / MPOB): mtaD (A0LMI3)
- Syntrophomonas wolfei subsp. wolfei (strain DSM 2245B / Goettingen): mtaD (Q0AYV2)
- Syntrophus aciditrophicus (strain SB): mtaD1 (Q2LTB7), mtaD2 (Q2LUH4)
- Teredinibacter turnerae (strain ATCC 39867 / T7901): mtaD (C5BSJ0)
- Thermoanaerobacter pseudethanolicus (strain ATCC 33223 / 39E) (Clostridium thermohydrosulfuricum): mtaD (B0K8R8)
- Thermoanaerobacter sp. (strain X514): mtaD (B0K2W0)
- Thermococcus kodakarensis (strain ATCC BAA-918 / JCM 12380 / KOD1) (Pyrococcus kodakaraensis (strain KOD1)): mtaD (Q5JER0)
- Thermococcus onnurineus (strain NA1): mtaD (B6YUF8)
- Thermococcus sibiricus (strain DSM 12597 / MM 739): mtaD (C6A048)
- Thermodesulfovibrio yellowstonii (strain ATCC 51303 / DSM 11347 / YP87): mtaD (B5YLB7)
- Thermotoga maritima (strain ATCC 43589 / DSM 3109 / JCM 10099 / NBRC 100826 / MSB8): mtaD (Q9X034)
